Pathway figure: Anti-epileptic drug topiramate upregulates TGFB1 and SOX9 expression in primary embryonic palatal mesenchyme cells: Implications for teratogenicity
Paper: Anti-epileptic drug topiramate upregulates TGFβ1 and SOX9 expression in primary embryonic palatal mesenchyme cells: Implications for teratogenicity. Syed K. Rafi, et al. PLoS One. 2021;16(2):e0246989. PMC7880431, Fig 4
Candidate Homo sapiens genes, from OCR of the figure and alias matching: DGKH, F7, TGFBR1, TGFB1, SMAD2, SMAD3, SOX9, PIGH, SHH, UBE3B, TIMP2, PTCH1

Caption: Our model predicts that topiramate is capable of stimulating GABA receptors in the palate to upregulate TGFβ1 expression. TGFβ1 expression is tightly regulated during craniofacial morphogenesis. Dysregulation of TGFβ1 signaling can lead to altered expression of genes associated with orofacial clefts. For example, we show that topiramate leads to upregulation of SOX9 expression, which is sufficient to result in cleft palate in mice. In order to gather corroborating evidence for the upregulation of TGFβ signaling from the 39 (excluding TGFβ) differentially expressed gene products, we performed a manual curation of the literature for connectivity to TGFβ1. Our analysis revealed that changes in an additional seven (18%) of the proteins are consistent with upregulation of TGFβ1 signaling. Moreover, these molecules affect TGFβ1 signaling both upstream and downstream of the TGFβ1 ligand, suggesting a concerted global upregulation of the pathway. The solid-colored molecules are from the antibody-array or western blot results, while the spotted molecules are changes in upstream effectors predicted from literature. Citation number (#) corresponds to listed references.
